Gibberellin A37 (cpd09860) in ModelSEED biochemistry

formula C20H25O5, charge -1, mass 345.0; SMILES C=C1C[C@]23C[C@H]1CC[C@H]2[C@@]12CC[C@H](O)[C@](C)(C(=O)OC1)[C@H]2[C@@H]3C(=O)[O-]; InChIKey QYXZQZMPZUEEML-SHJCSGKRSA-M

Synonyms: GA37; GA37 (closed lactone form); gibberellin A37 (closed lactone form)

KEGG C14161; MetaCyc CPD-6974

Formed in:
- O2 + 2-Oxoglutarate + Gibberellin A15 => CO2 + Succinate + Gibberellin A37 (rxn24375, EC 1.14.11.-)
Consumed in:
- O2 + Gibberellin A37 + Donor-H2 <=> H2O + Acceptor + GA38 (rxn41915)